Organism: Homo sapiens

Regulation collected from pathway and interaction resources:
1. MAPK1 (Mitogen-activated protein kinase 1) inhibits [this gene product] [HPRD, HPRD-phos, PhosphoPoint, PhosphoSite, REACH, SIGNOR, Sparser, iPTMnet, phosphoELM; PMID 17322306, 18767875, 19413330, 19651622, 20068231, 10347142, 9388255, 15456867, 19153083]
2. MAPK3 (Mitogen-activated protein kinase 3) inhibits [this gene product] [HPRD, HPRD-phos, PhosphoPoint, PhosphoSite, REACH, SIGNOR, Sparser, iPTMnet, phosphoELM; PMID 17322306, 18767875, 19413330, 19651622, 20068231, 10347142, 9388255, 15456867, 19153083]
3. MDM2 (E3 ubiquitin-protein ligase Mdm2) activates [this gene product] [Cui2007, HINT, IntAct, Lit-BM-17, Wang; PMID 11588219, 19879840, 21857681, 12538596, 15878855, 18544533, 21081496, 21466165]
4. ARRB2 (Beta-arrestin-2) acts on [this gene product] [HINT, IntAct, Lit-BM-17, NetPath, REACH, SPIKE; PMID 17353931, 17620599, 33961781, 24069330, 16899567, 21397660, 17145710]
5. JUN (Transcription factor Jun) acts on [this gene product] [ACSN, SPIKE; PMID 11274345, 12738796, 17439715, 18039929, 20506250, 8545107, 20936779]
6. AP2B1 (AP-2 complex subunit beta) activates [this gene product] [ACSN, HINT, HPRD, HuRI; PMID 18953287, 19910923, 20947020, 21397842, 16903783, 11777907]
7. MAPK14 (Mitogen-activated protein kinase 14) acts on [this gene product] [ACSN, InnateDB, NetworKIN; PMID 11274345, 12738796, 15187187, 18039929, 16709866, 17570479]
8. PPP2CB (Serine/threonine-protein phosphatase 2A catalytic subunit beta isoform) acts on [this gene product] [ACSN, SPIKE; PMID 10995457, 16680151, 18039929, 18042541, 18588945, 17620599]
9. AP2S1 (AP-2 complex subunit sigma) activates [this gene product] [ACSN, CA1, Cui2007, Wang; PMID 18953287, 19910923, 20947020, 21397842, 10770944]
10. PPP2CA (Serine/threonine-protein phosphatase 2A catalytic subunit alpha isoform) inhibits [this gene product] [ACSN, Wang; PMID 10995457, 16680151, 18039929, 18042541, 18588945]
11. RHOA (Transforming protein RhoA) acts on [this gene product] [ACSN; PMID 15793569, 20008297, 20351293, 21642958]
12. SRC (Proto-oncogene tyrosine-protein kinase Src) inhibits [this gene product] [HINT, IntAct, PhosphoPoint, PhosphoSite, SIGNOR, iPTMnet, phosphoELM; PMID 16432186, 19202075, 17456469, 17456551]
13. GRK2 (G protein-coupled receptor kinase 2) acts on [this gene product] [HPRD, PhosphoPoint, REACH, SPIKE; PMID 8885248, 21799898, 16189514]
14. GRK5 (G protein-coupled receptor kinase 5) acts on [this gene product] [REACH, dbPTM, iPTMnet; PMID 21799898, 19413330, 19661922]
15. PTH1R (Parathyroid hormone/parathyroid hormone-related peptide receptor) activates [this gene product] [HPRD, KEGG, SPIKE; PMID 12220636, 16189514]
16. SMO (Protein smoothened) activates [this gene product] [KEGG, SIGNOR; PMID 15618519, 23074268]
17. CSK (Tyrosine-protein kinase CSK) acts on [this gene product] [BioGRID, HPRD, PhosphoPoint; PMID 10753943]
18. FGR (Tyrosine-protein kinase Fgr) acts on [this gene product] [HPRD, PhosphoPoint; PMID 10973280]
19. HCK (Tyrosine-protein kinase HCK) acts on [this gene product] [HPRD, PhosphoPoint; PMID 10973280]
20. PRKCA (Protein kinase C alpha type) activates [this gene product] [PhosphoSite, SIGNOR; PMID 24502978]
21. Signalling regulators without a cited paper, each activates [this gene product]: CHRNA7 [KEGG, KEGG-MEDICUS]; DNM2, SH3GL2 [Wang]; FZD1, GPR182, IGF1R, PTPA [Cui2007, Wang]
22. Signalling regulators without a cited paper, each inhibits [this gene product]: PPP2R1A [Wang]
23. AR (Androgen receptor) regulates transcription of [this gene product] [HTRIdb; PMID 20610535]
24. hsa-miR-525-3p targets the mRNA of [this gene product] [miRTarBase; PMID 24147004]
25. hsa-miR-7-5p targets the mRNA of [this gene product] [miRTarBase; PMID 32640511]
26. Phosphorylation at Tyr54 by SRC [KEA, PhosphoSite, SIGNOR, phosphoELM; PMID 17456469, 17456551]
27. Phosphorylation at Ser163 by PRKCA [PhosphoSite, SIGNOR; PMID 24502978]
28. Phosphorylation at Ser404 by MAPK1 [HPRD, KEA; PMID 17322306, 18767875, 19413330, 19651622, 20068231, 10347142, 9388255]; MAPK3 [HPRD, KEA; PMID 17322306, 18767875, 19413330, 19651622, 20068231, 10347142, 9388255]
29. Phosphorylation at Ser412 by MAPK1 [HPRD, KEA, PhosphoSite, REACH, SIGNOR, Sparser, phosphoELM; PMID 17322306, 18767875, 19413330, 19651622, 20068231, 10347142, 9388255, 15456867, 19153083]; MAPK3 [HPRD, KEA, PhosphoSite, REACH, SIGNOR, Sparser, phosphoELM; PMID 17322306, 18767875, 19413330, 19651622, 20068231, 10347142, 9388255, 15456867, 19153083]; GRK5 [REACH, dbPTM; PMID 21799898, 19413330, 19661922]
30. Binding partners, no direction known: ADRB1 [BioGRID, HINT, HPRD, Wang; PMID 10862778, 18787115]; ARF6 [HPRD, SPIKE; PMID 11533043, 11867621, 16189514]; ARR3 [HINT, SPIKE; PMID 17353931, 17620599, 17145710]; [this gene product] [HINT, Lit-BM-17, NetPath; PMID 17620599, 37244255, 24069330, 11742073, 16899567]; CCR5 [HINT, HPRD, Wang; PMID 12065593, 37244255]; CDC42 [SPIKE; PMID 20936779]; CLTA [CA1, Cui2007, Wang; PMID 10770944]; CLTC [HINT, HPRD, InnateDB, Lit-BM-17; PMID 16709866, 17620599, 9169477]; CXCR2 [HPRD, SPIKE, Wang; PMID 11170396, 16189514]; CXCR6 [KEGG, Wang]; CYTH2 [HPRD, SPIKE, Wang; PMID 11533043, 16189514]; EGFR [HINT, IntAct, Lit-BM-17; PMID 24658140, 25402006, 31980649, 35512704]; FLNA [HPRD, SPIKE; PMID 16611986]; GNMT [HINT, HPRD, HuRI, InnateDB, IntAct, Lit-BM-17, SPIKE; PMID 26871637, 16189514, 21988832, 31515488, 32296183]; HDGFL2 [HINT, IntAct, SPIKE; PMID 17353931, 17620599]; MAP2K3 [InnateDB, Lit-BM-17; PMID 16709866]; MAP2K4 [KEGG, SPIKE, Wang; PMID 19782076]; MAPK9 [HuRI, InnateDB, IntAct; PMID 25416956, 21988832, 31515488, 32296183]; NOLC1 [HINT, IntAct, SPIKE; PMID 17353931, 17620599, 33961781, 17145710]; PIK3R2 [HINT, Lit-BM-17; PMID 17620599, 21988832]; PTAFR [BioGRID, InnateDB, Lit-BM-17; PMID 11729201, 16709866]; PTHLH [HPRD, Lit-BM-17, SPIKE; PMID 12220636, 16189514]; RTF1 [HINT, SPIKE; PMID 17353931, 33961781]; SREBF2 [SPIKE; PMID 20936779]; STAM [HINT, InnateDB; PMID 20505072, 32753481]; TCOF1 [HINT, IntAct, SPIKE; PMID 17353931, 17620599]; TRAF6 [HINT, InnateDB, SPIKE; PMID 16378096, 19879840]; YY1 [IntAct, Lit-BM-17, SPIKE; PMID 19879840]; ZBTB43 [HPRD, HuRI, IntAct, SPIKE; PMID 16189514, 31515488, 32296183]; ZRANB2 [HINT, IntAct, SPIKE; PMID 17353931, 17620599, 17145710]

Intercellular roles and location: intracellular, ion channel, plasma membrane, receptor, transporter
NetPath pathways: Corticotropin-releasing hormone (CRH); Follicle-stimulating hormone (FSH); Gastrin; Ghrelin; Notch; Wnt
SignaLink pathways: Hedgehog; Innate immune pathways; Notch; Receptor tyrosine kinase; T-cell receptor; WNT

Target: ARRB1
Identifier: P49407
Protein name: Beta-arrestin-1